HEME SYNTHESIS in Cricetulus griseus
Subsystem of iCHOv1, a genome-scale metabolic model of Cricetulus griseus. It holds 11 reactions and 8 genes.

- 5-Amino-4-oxopentanoate [cytosol] <=> 5-Amino-4-oxopentanoate [mitochondria]. 5 Aminolevulinate mitochondrial transport, no gene assigned.
- L-Ascorbate + 2 Iron (Fe3+) => Dehydroascorbate + 2 Fe2+ + 2 H+ in the extracellular space. Fe(III) reduction (ascorbate), encoded by LOC100767807.
- 2 5-Amino-4-oxopentanoate => 2 H2O + H+ + Porphobilinogen in the cytosol. Porphobilinogen synthase (EC 4.2.1.24), encoded by Alad.
- H2O + 4 Porphobilinogen => Hydroxymethylbilane + 4 Ammonium in the cytosol. Hydroxymethylbilane synthase (EC 2.5.1.61, 4.3.1.8), encoded by Hmbs.
- Hydroxymethylbilane => H2O + Uroporphyrinogen III in the cytosol. Uroporphyrinogen-III synthase (EC 4.2.1.75), encoded by Uros.
- 4 H+ + Uroporphyrinogen III => 4 CO2 + Coproporphyrinogen III in the cytosol. Uroporphyrinogen decarboxylase (uroporphyrinogen III) (EC 4.1.1.37), encoded by Urod.
- Coproporphyrinogen III + 2 H+ + O2 => 2 CO2 + 2 H2O + Protoporphyrinogen IX in the cytosol. Coproporphyrinogen oxidase (O2 required) (EC 1.3.3.3), encoded by Cpox.
- Protoporphyrinogen IX [cytosol] <=> Protoporphyrinogen IX [mitochondria]. Protoporphyrinogen IX mitochondrial transport, no gene assigned.
- 3 O2 + 2 Protoporphyrinogen IX => 6 H2O + 2 Protoporphyrin in the mitochondria. Protoporphyrinogen oxidase  mitochondrial (EC 1.3.3.4), encoded by Ppox.
- Fe2+ + Protoporphyrin => 2 H+ + Protoheme C34H30FeN4O4 in the mitochondria. Ferrochelatase  mitochondrial (EC 4.99.1.1), encoded by Fech.
- Coproporphyrinogen I <=> Coproporphyrin I + 6 H+ in the cytosol. RE3051, no gene assigned.

Genes: Cpox, Fech, LOC100767807, Hmbs, Alad, Ppox, Uros, Urod